MNXR194681: reaction in the MetaNetX namespace

Reaction: reduced [NADPH--hemoprotein reductase] (MNXM1090405) + tetradecanoate (MNXM314) + O2 (MNXM735438) = oxidized [NADPH--hemoprotein reductase] (MNXM1090406) + 11-hydroxytetradecanoate (MNXM1107009) + H2O (WATER)
Not balanced or not checked.
Compounds:
- reduced [NADPH--hemoprotein reductase] (MNXM1090405; rheaG:11964)
- tetradecanoate (MNXM314; chebi:30807), C14H27O2, charge -1, SMILES CCCCCCCCCCCCCC(=O)[O-]
- O2 (MNXM735438; chebi:15379), O2, charge 0, SMILES O=O
- oxidized [NADPH--hemoprotein reductase] (MNXM1090406; rheaG:11965)
- 11-hydroxytetradecanoate (MNXM1107009; chebi:167547), C14H27O3, charge -1, SMILES CCCC(O)CCCCCCCCCC(=O)[O-]
- H2O (WATER; mnx:WATER), H2O, charge 0, SMILES [H]O[H]

The same reaction in each source database:
- Rhea 66884: tetradecanoate + reduced [NADPH--hemoprotein reductase] + O2 = 11-hydroxytetradecanoate + oxidized [NADPH--hemoprotein reductase] + H2O + H(+)
